# Rv0078 regulon

Organism: Mycobacterium tuberculosis H37Rv
Source: CoryneRegNet 7

Activated targets (1):
- Rv0078, transcriptional regulator: experimental (Minch et al. 2015), PMID 25581030

Repressed targets (1):
- Rv0077c, oxidoreductase: experimental (Minch et al. 2015), PMID 25581030

Regulator gene: transcriptional regulator
